ABCB11 (Homo sapiens): relations recorded in Comparative Toxicogenomics Database
This database curates links between chemicals and genes. Its gene-to-gene pairs are inferred by rule, often only because both genes are linked to the same chemical, so the cited papers may not show a direct effect.

ABCB11 catalyses a step that follows the step catalysed by CYP27A1 [PMID 12029625, 12368294, 15696852, 15826951, 15841457, 16477808 and 1 more]; CYP7A1 [PMID 2407297, 2744357, 10809780, 12029625, 12815072, 15696852 and 4 more]; FGF19 [PMID 15696852, 15826951, 15841457, 21056966, 22268002]; FGFR4 [PMID 15696852, 15750181, 15826951, 15841457, 21056966].
ABCB11 changes the state of BID [PMID 15663564]; HRH1 [PMID 11238657, 17133778, 19652466, 25020133]; MMP2 [PMID 15663564]; NR1H4 [PMID 11179459, 11557132, 15901796, 19223659, 19445040, 20147439 and 3 more]; SLCO1B1 [PMID 11179459, 11557132, 15901796, 19223659, 20147439, 20829430 and 3 more].
ABCB11 has its expression controlled by NR1H4 [PMID 17963371]; PRKACA [PMID 27743861]; PRKACB [PMID 27743861].
ABCB11 has its state changed by CXCL8 [PMID 25435355, 28238931]; HSPA1A [PMID 25435355, 31730894].
ABCB11 is affected by (+)-catechin [PMID 24763279]; (+)-epicatechin-3-O-gallate [PMID 22178739]; (-)-epigallocatechin 3-gallate [PMID 22178739]; 1-[4-(1,3-benzodioxol-5-ylmethyl)-1-piperazinyl]-2-(4-chlorophenoxy)ethanone [PMID 28437613]; 1-naphthyl isothiocyanate [PMID 27344345]; 17alpha-ethynylestradiol [PMID 16606610, 17108234, 20829430, 23956101, 26040663, 27090119 and 4 more]; 2,3,7,8-tetrachlorodibenzodioxine [PMID 16837569, 21724226, 25803276, 26290441, 27450509]; 3'-phospho-5'-adenylyl sulfate [PMID 35101544]; 3,3',5-triiodo-L-thyronine [PMID 28437613]; ANTIMYCIN [PMID 20829430]; ATP [PMID 18245269]; Atropine [PMID 24014644]; Augmentin [PMID 34767876]; CGP 52608 [PMID 28238834]; Ca ++ [PMID 25862123]; Carboxyatractyloside [PMID 35101544]; Cisapride [PMID 23956101]; Cryptotanshinone [PMID 35101544]; DDE [PMID 28392238]; Dasatinib [PMID 23956101]; Dihydrotanshinone I [PMID 35101544]; Diosbulbin B [PMID 35101544]; GW 4064 [PMID 12519787, 12525500, 14623915, 15307955, 15644430, 15911693 and 7 more]; Heliotrine [PMID 26100227]; Isradipine [PMID 24014644].
ABCB11 is affected by Itraconazole [PMID 20829430, 23956101]; Lasiocarpine [PMID 32234424]; MK 571 [PMID 20829430, 23956101, 24014644]; Mesaconitine [PMID 35101544]; Mibefradil [PMID 20829430]; Midecamycin [PMID 15618715]; N,N-diethyl-m-toluamide [PMID 27091632]; N-[2-amino-6-[(4-fluorophenyl)methylamino]-3-pyridinyl]carbamic acid ethyl ester [PMID 20829430]; NADP [PMID 35101544]; O-methyleugenol [PMID 32234424]; Olmesartan medoxomil [PMID 23956101]; Omeprazole [PMID 20829430]; PCB138 [PMID 21703328]; Pilsicainide hydrochloride [PMID 24014644]; Pitavastatin [PMID 15901796, 24014644]; Repaglinide [PMID 23956101, 24014644]; Rhein [PMID 35101544]; Rosiglitazone [PMID 20829430, 22646477, 23956101, 24014644]; Senkirkine [PMID 26100227]; Tanshinone I [PMID 35101544]; Temsirolimus [PMID 23956101]; Terfenadine [PMID 24014644]; Triptolide [PMID 36990132]; UDP-alpha-D-glucuronic acid [PMID 35101544]; Vitamin E [PMID 34767876].
ABCB11 is affected by aconitine [PMID 35101544]; aflatoxin B1 [PMID 19770486, 22100608, 27153756]; albuterol [PMID 37632784]; all-trans-retinoic acid [PMID 33167477]; alpha-linolenic acid [PMID 15307955]; amiodarone [PMID 20829430, 24014644]; amprenavir [PMID 20829430]; arachidonic acid [PMID 15307955]; astemizole [PMID 24014644]; atazanavir sulfate [PMID 24014644]; atenolol [PMID 24014644]; atorvastatin [PMID 15901796, 23956101, 24014644]; aurantio-obtusin [PMID 35101544]; benzbromarone [PMID 20829430, 23956101, 24014644, 28437613]; benziodarone [PMID 28437613]; benzo[a]pyrene [PMID 19770486, 25435355, 27901495, 32234424]; bezafibrate [PMID 15258199, 15447978]; bicalutamide [PMID 28437613]; bis(2-ethylhexyl) phthalate [PMID 19245819, 31163220]; bisphenol A [PMID 31601247]; bosentan [PMID 11309550, 15465654, 15509663, 20829430, 23721565, 23956101 and 3 more]; bromfenac [PMID 22646477]; budesonide [PMID 24014644]; carvedilol [PMID 37632784]; cefaclor [PMID 24014644].
ABCB11 is affected by celastrol [PMID 35101544]; celecoxib [PMID 22646477, 24014644]; cerivastatin [PMID 15901796, 24014644]; cetrorelix [PMID 23956101]; chelerythrine [PMID 24014644]; chenodeoxycholic acid [PMID 12519787, 12525500, 14684751, 16423920, 17963371, 19072826 and 10 more]; chlordiazepoxide [PMID 20829430]; chlorpromazine [PMID 27344345]; cholic acid [PMID 11438506, 12971955, 14684380, 15466244, 15694933, 22961653 and 4 more]; ciglitazone [PMID 20829430]; cinnarizine [PMID 20829430, 23956101]; clarithromycin [PMID 24014644]; clavulanic acid [PMID 34767876]; clofazimine [PMID 20829430, 23956101]; clofibrate [PMID 20829430]; clotrimazole [PMID 24014644]; cloxacillin [PMID 15618715]; clozapine [PMID 22646477]; copper(II) sulfate [PMID 26241054]; cyclosporin A [PMID 11343252, 12739759, 15618715, 19224547, 19770486, 20147439 and 10 more]; danazol [PMID 23956101]; dehydroepiandrosterone sulfate [PMID 24014644]; deoxycholic acid [PMID 14684751, 25055961, 27743861, 32152650, 33819548]; dexamethasone [PMID 19118567, 20888898, 29222744, 32599024]; diclofenac [PMID 24014644, 28437613].
ABCB11 is affected by dicloxacillin [PMID 20829430]; diethylstilbestrol [PMID 24014644]; dihydroergotamine [PMID 28437613]; dipyridamole [PMID 23956101, 24014644]; disodium selenite [PMID 18175754]; disulfiram [PMID 24014644]; dobutamine [PMID 28437613]; docosahexaenoic acid [PMID 15307955]; drospirenone [PMID 23956101]; drotaverine [PMID 20829430]; efavirenz [PMID 24014644]; ergocristine [PMID 24014644]; erythromycin A [PMID 24014644]; erythromycin estolate [PMID 20829430, 23956101, 28437613]; ethambutol [PMID 35835356]; ethanol [PMID 35149083]; etoricoxib [PMID 20829430]; everolimus [PMID 23956101]; ezetimibe [PMID 24014644]; felodipine [PMID 24014644]; fenofibrate [PMID 20829430, 23956101, 24014644]; finasteride [PMID 20829430]; flucloxacillin [PMID 24014644]; fluvastatin [PMID 15901796, 20829430]; fluvoxamine [PMID 24014644].
ABCB11 is affected by fulvestrant [PMID 31601247]; fusidic acid [PMID 12106615, 20829430, 23956101, 24014644, 27676153]; gallocatechin [PMID 22178739]; gefitinib [PMID 20829430, 23956101]; glimepiride [PMID 20829430, 23956101, 24014644]; glipizide [PMID 24014644]; glyburide [PMID 11343252, 15465654, 15618715, 20147439, 20829430, 23956101 and 2 more]; glycochenodeoxycholic acid [PMID 32152650, 33819548]; glycocholic acid [PMID 32152650, 33819548]; glycodeoxycholic acid [PMID 32152650, 33819548]; glycyrrhizinic acid [PMID 24014644]; guggulsterone [PMID 12525500, 12705905, 34767876, 35523117]; icariside II [PMID 35802278]; iloperidone [PMID 23956101]; imatinib methanesulfonate [PMID 20829430, 24014644]; indinavir [PMID 20829430, 23956101, 24014644, 28437613]; indocyanine green [PMID 24014644]; indometacin [PMID 20829430, 22646477, 24014644]; irbesartan [PMID 23956101]; isobavachalcone [PMID 35101544]; isoniazide [PMID 35835356]; kansuinin B [PMID 35101544]; ketoconazole [PMID 20147439, 20829430, 23956101, 24014644, 28437613]; kynurenic acid [PMID 30639138]; lapatinib [PMID 20829430, 23956101, 28437613].
ABCB11 is affected by latanoprost [PMID 23956101]; lipopolysaccharide [PMID 12795754, 15205115]; lithocholic acid [PMID 17963371, 20977460, 23034213, 25055961]; lopinavir [PMID 20829430, 23956101, 24014644]; loratadine [PMID 23956101, 24014644, 28437613]; losartan [PMID 23956101, 24014644]; lovastatin [PMID 23956101, 24014644]; medroxyprogesterone acetate [PMID 23956101]; megestrol acetate [PMID 23956101]; menadione [PMID 34767876]; methapyrilene [PMID 28935588]; methimazole [PMID 20144635]; methylisothiazolinone [PMID 31629900]; methyltestosterone [PMID 27344345]; midazolam [PMID 20829430, 24014644]; mifepristone [PMID 23956101, 24014644]; morin [PMID 24014644]; naproxen [PMID 24014644]; nefazodone [PMID 16410371, 20829430, 22646477, 23956101, 24014644, 28437613]; nelfinavir [PMID 20829430, 23956101, 24014644]; neratinib [PMID 23956101]; nicardipine [PMID 20829430, 23956101, 24014644]; nifedipine [PMID 24014644]; nitrendipine [PMID 20829430, 24014644]; nitrofurantoin [PMID 24014644].
ABCB11 is affected by norethisterone [PMID 20829430]; obeticholic acid [PMID 15644430, 15911693, 27939613]; octreotide [PMID 23956101]; ofloxacin [PMID 24014644]; olanzapine [PMID 22646477]; olmesartan [PMID 24014644]; oltipraz [PMID 16837569]; oxybutynin [PMID 20829430, 28437613]; paclitaxel [PMID 20829430, 23956101]; paracetamol [PMID 17522070, 21420995, 33819548]; pazopanib [PMID 20829430, 23956101, 28437613]; perfluorononanoic acid [PMID 29112762, 32588087]; perfluorooctane-1-sulfonic acid [PMID 18692542, 21705711, 21723365, 27153767, 32253466]; perfluorooctanoic acid [PMID 27153767, 30657992, 32253466, 32588087]; pesticide [PMID 27203212]; phenobarbital [PMID 16837569, 19084549, 27160211]; pimecrolimus [PMID 23956101]; pioglitazone [PMID 20829430, 22646477, 23956101]; pirinixic acid [PMID 20829430]; pitavastatin [PMID 15901796, 24014644]; posaconazole [PMID 23956101]; pravastatin [PMID 15901796]; primaquine [PMID 20829430]; primidone [PMID 28437613]; progesterone [PMID 24014644].
ABCB11 is affected by propiconazole [PMID 36291160]; pyrazinecarboxamide [PMID 35835356]; quercetin [PMID 34767876]; ranolazine [PMID 24014644]; reserpine [PMID 20829430, 23956101, 24014644]; rifabutin [PMID 20829430]; rifampicin [PMID 12135489, 16837569, 20829430, 24014644, 28437613, 35544702 and 1 more]; rifapentine [PMID 23956101]; ritonavir [PMID 20829430, 22646477, 23956101, 24014644, 28437613]; rosuvastatin calcium [PMID 15901796]; saquinavir [PMID 20829430, 23956101, 24014644]; senecionine [PMID 26100227, 31606820]; silibinin [PMID 24014644]; simvastatin [PMID 20829430, 23956101, 24014644]; simvastatin hydroxy acid [PMID 15901796]; sitaxentan [PMID 23721565, 23956101]; sodium arsenite [PMID 29301061, 37682722]; sorafenib [PMID 20829430]; spironolactone [PMID 24014644]; staurosporine [PMID 20829430, 23956101]; sulfamethoxazole [PMID 24014644]; sulfinpyrazone [PMID 24014644]; tacrolimus hydrate [PMID 23956101]; tamoxifen [PMID 12739759]; tasosartan [PMID 28437613].
ABCB11 is affected by taurolithocholic acid [PMID 24014644]; tebuconazole [PMID 36291160]; telithromycin [PMID 20829430, 23956101]; telmisartan [PMID 20829430, 23956101, 24014644]; tert-butyl hydroperoxide [PMID 34767876]; ticlopidine [PMID 22646477]; tinidazole [PMID 24014644]; tipranavir [PMID 24014644, 28437613]; tolcapone [PMID 20829430]; tolvaptan [PMID 23956101, 26507107]; toosendanin [PMID 35101544]; triclosan [PMID 33819548, 34681664]; troglitazone [PMID 15465654, 15509663, 20147439, 20829430, 22646477, 22673116 and 5 more]; ursodeoxycholic acid [PMID 11438506, 14684751, 25055961, 27743861]; valinomycin [PMID 12739759, 20829430, 23956101]; valproic acid [PMID 27765674, 29154799, 29501571]; valrubicin [PMID 23956101]; vincaleukoblastine [PMID 24014644]; wortmannin [PMID 20829430, 23956101]; zafirlukast [PMID 23956101, 28437613]; zinc sulfate [PMID 26241054].
ABCB11 is in a complex with NR1H4; PRMT1; RORA; RXRA.